TMEM205 (Homo sapiens): relations recorded in Comparative Toxicogenomics Database
This database curates links between chemicals and genes. Its gene-to-gene pairs are inferred by rule, often only because both genes are linked to the same chemical, so the cited papers may not show a direct effect.

TMEM205 catalyses a step that follows the step catalysed by SLC31A1 [PMID 20589834, 20590442, 25594011].
TMEM205 has its expression controlled by NOG [PMID 27188386].
TMEM205 has its state changed by ADIPOQ [PMID 19081562, 27156127]; AKR1C3 [PMID 19010312, 20036328, 27156127]; BMP15 [PMID 22366471, 27156127]; BMP2 [PMID 23313114, 27156127]; CGA [PMID 19501113, 20378682, 22451503, 27156127]; CGB3 [PMID 8263139, 18191855, 19368227, 20130263, 22429990, 22461451 and 2 more]; CGB5 [PMID 8263139, 18191855, 19368227, 20130263, 22429990, 22461451 and 2 more]; CGB8 [PMID 8263139, 18191855, 19368227, 20130263, 22429990, 22461451 and 2 more]; COMT [PMID 15288375, 27156127]; CYP19A1 [PMID 9435150, 16024248, 16030167, 16054388, 16569475, 21259292 and 4 more]; CYP1A1 [PMID 27156127, 31374317]; CYP1A2 [PMID 12814970, 27156127]; CYP1B1 [PMID 15479032, 27156127]; CYP2C19 [PMID 9714305, 27156127]; ESR1 [PMID 16061840, 27156127]; ESRRA [PMID 20351196, 27156127]; FGF8 [PMID 27156127]; FGF9 [PMID 22798350, 27156127]; FSHB [PMID 8263139, 17028438, 18535249, 19081562, 19501113, 22067323 and 12 more]; GDF9 [PMID 22366471, 27156127]; HSD17B1 [PMID 16054388, 18855374, 27156127]; HSD17B12 [PMID 16166196, 17280614, 17641292, 27156127]; HSD17B2 [PMID 16054388, 27156127]; HSD17B4 [PMID 16054388, 27156127]; HSD17B7 [PMID 16054388, 27156127].
TMEM205 has its state changed by IGF1 [PMID 17656051, 19081562, 21239528, 21315524, 22798350, 23152920 and 2 more]; IGF2 [PMID 24055520, 27156127]; LHB [PMID 8263139, 19394185, 23433069, 27156127]; NAMPT [PMID 23315983, 27156127]; PRL [PMID 2943108, 12650681, 27156127]; SLC22A6 [PMID 21244849, 27156127]; SULT1E1 [PMID 27156127]; TGFB1 [PMID 18635743, 27156127]; TNF [PMID 16030167, 27156127].
TMEM205 is affected by 17beta-estradiol [PMID 27156127]; 4,4'-sulfonyldiphenol [PMID 34186270]; N(alpha)-methyl-L-tryptophan [PMID 31054353]; bisphenol A [PMID 27156127, 34186270]; butan-1-ol [PMID 29432896]; cadmium atom [PMID 35301059]; cisplatin [PMID 20589834, 20590442]; decabromodiphenyl ether [PMID 24834073]; disodium selenite [PMID 18175754]; dorsomorphin [PMID 27188386]; entinostat [PMID 27188386]; gallic acid [PMID 34408198]; genistein [PMID 27156127]; ivermectin [PMID 32959892]; phenobarbital [PMID 19159669]; sunitinib [PMID 31533062]; tunicamycin [PMID 22378314, 29453283]; urethane [PMID 28818685]; valproic acid [PMID 23179753, 24383497, 24935251, 25979313, 26272509, 27188386 and 2 more]; vorinostat [PMID 27188386].
TMEM205 is in a complex with ESR1.